Reaction: alpha1-trehalose-monomyclolate-phosphate + H2O = alpha1-trehalose-monomyclolate + phosphate
Not balanced or not checked.

The same reaction in each source database:
- ModelSEED: H2O + alpha1-trehalose-monomyclolate-phosphate = Phosphate + H+ + alpha1-trehalose-monomyclolate

Names: trehalose-monomycolate-phosphatase; TMMP1

Source identifiers: ModelSEED rxn13549
MetaNetX MNXR137590
